amygdalin and prunasin degradation

Organisms with evidence: Prunus serotina
Source: MetaCyc

Identifier: PWY-6011
Pathway class: Cyanogenic Glucoside Degradation
Linked pathways: hydrogen cyanide -> cyanide detoxification I
Expected taxonomic range: Bacteria; Amygdaleae
Expected taxonomic range: Amygdaloideae

Steps:
1. (R)-amygdalin + H2O => (R)-prunasin + D-glucopyranose (EC 3.2.1.117; AMYGDALIN-BETA-GLUCOSIDASE-RXN)
   enzyme: amygdalin hydrolase, gene not recorded
   enzyme: amygdalin hydrolase [Prunus serotina], encoded by AH1
2. (R)-prunasin + H2O => (R)-mandelonitrile + D-glucopyranose (EC 3.2.1.118; PRUNASIN-BETA-GLUCOSIDASE-RXN)
   enzyme: prunasin hydrolase, gene not recorded; inhibited by castanospermine (competitive)
   enzyme: prunasin hydrolase [Prunus serotina], encoded by PH1
3. (R)-mandelonitrile => hydrogen cyanide + benzaldehyde (EC 4.1.2.10; MANDELONITRILE-LYASE-RXN)
   enzyme: mandelonitrile lyase, gene not recorded; inhibited by 4-hydroxybenzyl alcohol, benzoate, benzyl alcohol
   enzyme: (R)-mandelonitrile lyase, gene not recorded (protein (R)-mandelonitrile lyase subunit); inhibited by diethylpyrocarbonate
   enzyme: mandelonitrile lyase [Prunus serotina], encoded by MDL1

Genes (3): AH1, PH1, MDL1
